Enzyme: ABC-type vitamin B12 transporter
EC 7.6.2.8
Class: Translocases > Catalysing the translocation of other compounds > Linked to the hydrolysis of a nucleoside triphosphate
Systematic name: ATP phosphohydrolase (ABC-type, vitamin B12-importing)
Also called: BtuCDF; vitamin B12 ABC transporter; vitamin B12-transporting ATPase

Reaction
* ATP + H2O + vitamin B12-[cobalamin-binding protein][side 1] = ADP + phosphate + vitamin B12[side 2] + [cobalamin-binding protein][side 1]

Substrates
* ATP; H2O; vitamin B12-[cobalamin-binding protein][side 1]

Products
* ADP; phosphate; vitamin B12[side 2]; [cobalamin-binding protein][side 1]

Comment
* An ATP-binding cassette (ABC) type transporter, characterized by the presence of two similar ATP-binding domains/proteins and two integral membrane domains/proteins. Does not undergo phosphorylation during the transport process. A bacterial enzyme that interacts with an extracytoplasmic substrate binding protein and mediates the high affinity uptake of cobalamin derivatives.

Orthologs
* ATP-binding cassette, subfamily D (ALD), member 4 (ABCD4, PXMP1L, K05678): human ABCD4
* vitamin B12 transport system ATP-binding protein (btuD, K06074): E. coli btuD
* cobalamin transport system ATP-binding protein (btuD, K25028)

History
* EC 7.6.2.8 created 2000 as EC 3.6.3.33, transferred 2018 to EC 7.6.2.8

References
* Friedrich MJ et al. Nucleotide sequence of the btuCED genes involved in vitamin B12 transport in Escherichia coli and homology with components of periplasmic-binding-protein-dependent transport systems. J Bacteriol 167:928-34 (1986) PMID:3528129
* Kuan G et al. Phylogenetic analyses of the ATP-binding constituents of bacterial extracytoplasmic receptor-dependent ABC-type nutrient uptake permeases. Res Microbiol 146:271-8 (1995) PMID:7569321
* Saier MH Jr. Molecular phylogeny as a basis for the classification of transport proteins from bacteria, archaea and eukarya. Adv Microb Physiol 40:81-136 (1998) PMID:9889977
